SynGO synapse annotation of Nrxn1
GO-CAM causal activity model. Organism: Mus musculus.
Rationale: Fig.1: "Cbln1 interferes with synaptogenesis induced by NL1(-) but not by LRRTM2 by competing with NRX1β(S4+)" Fig.2: "Cbln1 specifically binds to NRXs carrying the splice site 4 insert." Fig.3: "Cbln1 binds to NRX1β(S4+) under low Ca2+ conditions" 20/11/2017 Pim - The isoform of Nrx1beta was traced back to xxxx via PMID:16624946 using aa sequence 'GNND-NERLAIARQRIPYRLGRVVDEWLLDK' in blast search. This resulted 100% hits against reviewed Neurexin-1-beta sequences in rat (Q63373), mouse (P0DI97) and human (P58400).. Experimental description: "Mixed cerebellar cultures were prepared from embryonic day 17 to day-of-birth ICR or cbln1-null mice as previously described (Matsuda et al., 2009)." p. 1448 20/11/2017 Pim - Species of the overexpressed protein was not stated in the paper. Authors were contacted for this information ([e-mail address]). Author responded: "Thank you for your inquiry. The Neurexin-1 beta cDNA was from mouse. Similarly, Neurexin-2 beta and -3 beta cDNAs are from mouse. With best wishes, Michi"

Annotated activities:
1. activity of Nrxn1 [PMID 21410790]
   part of: presynapse assembly (occurs in glutamatergic synapse (part of cerebellum)) [PMID 21410790]

Gene products: Nrxn1